Organism: Homo sapiens
Source: CORUM
Cell line: HEK293T cells
Purification: coimmunoprecipitation; western blot; flag tag
Reference: PMID 10737771

Subunits (2):
- HDAC4 (histone deacetylase 4): Histone deacetylase 4
- MEF2D (myocyte enhancer factor 2D): Myocyte-specific enhancer factor 2D

Complex: HDAC4-MEF2D complex
Myocyte enhancer factor (MEF)-2 plays a critical role in proliferation, differentiation, and development of various cell types in a tissue specific manner. Four isoforms of MEF-2 (A-D) differentially participate in controlling the cell fate during the developmental phases of cardiac, muscle, vascular, immune and skeletal systems. MEF2 interacts with histone deacetylases (HDACs) 4 and 5, resulting in repression of the transcriptional activity of MEF2 (PMID: 10737771). HDAC4, unlike other deacetylases, shuttles between the nucleus and the cytoplasm in a process involving active nuclear export. In the nucleus, HDAC4 associates with the myocyte enhancer factor MEF2A. Binding of HDAC4 to MEF2A results in the repression of MEF2A transcriptional activation, a function that requires the deacetylase domain of HDAC4 (PMID: 10487761).
Functions: histone deacetylase activity; transcription factor binding; histone deacetylase binding
Disease: The HDAC-MEF-2 axis has been implicated in various cancers. Increased expression of class IIa HDACs has been correlated with suppression of MEF-2 transcriptional activity and poor prognosis of estrogen receptor-positive (ER+) breast tumors as well as increased proliferation of mammary epithelial cells (PMID: 10737771).
Drugs: The HDAC inhibitors and FDA approved anticancer drugs Vorinostat and Romidepsin are used for cutaneous T-cell lymphomas, Belinostat for relapsed or refractory peripheral T-cell lymphoma, and Panobinostat for multiple myeloma. Belinostat is a pan-HDAC inhibitor and was found to induce apoptosis by TGF-beta signaling-dependent down-regulation of survivin. Panobinostat is a hydroxamic acid derivative and also a pan-HDAC inhibitor. Romidepsin, a depsipeptide, is a selective inhibitor of class I HDACs, specifically HDAC1 and 2 (PMID: 31105874). HDAC4 is also trichostatin A (TSA) sensitive (PMID: 10487761).
